Relations of Homo sapiens B3GNT3 in Recon X, through Pathway Commons
The pairs below are inferred automatically from reactions and complexes. Any citations are for those, not for the pair itself.

B3GNT3 catalyses a step that follows the step catalysed by A4GALT [PMID 10747952, 10748143]; ABO [PMID 2121736, 10072769, 11421346, 12198488]; B3GALNT1; B3GNT2 [PMID 10072769, 12855703]; B3GNT5 [PMID 10072769]; B4GALT1 [PMID 1903938, 3094506, 3144273, 9405390, 9405606, 9435216 and 6 more]; B4GALT5 [PMID 1903938, 3094506, 3144273, 9405390, 9405606, 9435216 and 6 more]; CERT1 [PMID 12803919, 14685229, 15596449, 15907394]; SLC35A2 [PMID 8889805, 9010752, 9399569, 9562625, 10072769, 11784306]; SLC35D2 [PMID 9405606, 9417100, 10393322, 10747980, 11042166, 11283017 and 9 more]; ST3GAL1 [PMID 7901202, 8027041, 8288606, 8920913, 9405606, 10504389 and 6 more]; ST3GAL2 [PMID 7901202, 8027041, 8288606, 8920913, 9405606, 10504389 and 6 more]; ST6GALNAC2.
B3GNT3 catalyses a step that precedes the step catalysed by A4GALT [PMID 10747952, 10748143]; B3GNT2 [PMID 10072769, 12855703]; B3GNT5; B4GALT1 [PMID 1903938, 3094506, 3144273, 9405390, 9405606, 9435216 and 6 more]; B4GALT5 [PMID 1903938, 3094506, 3144273, 9405390, 9405606, 9435216 and 6 more]; CHST2 [PMID 9405606, 9722682, 10330415, 10491328, 10747980, 10913333 and 8 more]; CHST4 [PMID 9405606, 9722682, 10330415, 10491328, 10747980, 10913333 and 8 more]; CHST6 [PMID 9405606, 9722682, 10330415, 10491328, 10747980, 10913333 and 8 more]; ENTPD4 [PMID 9405606, 9556635, 10072769, 10393803, 10747980, 10858452 and 5 more]; FUT9 [PMID 10072769, 10386598]; GAL3ST1 [PMID 1330860]; ST3GAL5 [PMID 9822625]; ST3GAL6 [PMID 10072769, 10206952]; ST6GALNAC2.
B3GNT3 controls consumption of D-glucosyl-N-acylsphingosine; N-acetyl-D-galactosamine; N-acetyl-beta-D-galactosaminyl-(1->3)-alpha-D-galactosyl-(1->4)-beta-D-galactosyl-(1->4)-beta-D-glucosylceramide; N-acetyl-beta-D-glucosaminyl-(1->3)-beta-D-galactosyl-(1->4)-beta-D-glucosylceramide(d18:1(4E)) [PMID 10072769]; UDP-D-galactose(2-) [PMID 10072769]; UDP-N-acetyl-alpha-D-glucosamine(2-) [PMID 9405606, 9417100, 10747980, 11042166, 11283017, 11821425 and 6 more]; alpha-D-Gal-(1->3)-beta-D-Gal-(1->4)-beta-D-GlcNAc-(1->3)-beta-D-Gal-(1->4)-beta-D-Glc-(1<->1')-Cer [PMID 10072769]; alpha-D-GalNAc-(1->3)-[alpha-L-Fuc-(1->2)]-beta-D-Gal-(1->4)-beta-D-GlcNAc-(1->3)-beta-D-Gal-(1->4)-beta-D-GlcNAc-(1->3)-beta-D-Gal-(1->4)-beta-D-Glc-(1->1')-Cer [PMID 10072769]; beta-D-Galp-(1->3)-beta-D-GalpNAc-(1->3)-alpha-D-Galp-(1->4)-beta-D-Galp-(1->4)-beta-D-Glcp-(1<->1')-Cer.
B3GNT3 controls production of UDP(3-) [PMID 9405606, 9417100, 10072769, 10747980, 11042166, 11283017 and 7 more]; alpha-D-GalNAc-(1->3)-[alpha-L-Fuc-(1->2)]-beta-D-Gal-(1->3)-beta-D-GlcNAc-(1->3)-alpha-D-Gal-(1->4)-beta-D-Gal-(1->4)-beta-D-Glc-(1->1')-Cer [PMID 10072769]; beta-D-Gal-(1->3)-[alpha-Neu5Ac-(2->6)]-D-GalNAc-(1->4)-beta-D-Gal-(1->4)-beta-D-Glc-(1<->1')-Cer; beta-D-Gal-(1->4)-beta-D-GlcNAc-(1->3)-beta-D-Gal-(1->4)-beta-D-GlcNAc-(1->3)-beta-D-Gal-(1->4)-beta-D-GlcNAc-(1->3)-beta-D-Gal-(1->4)-beta-D-Glc-(1<->1')-Cer [PMID 10072769]; beta-D-galactosyl-(1->4)-N-acetyl-beta-D-glucosaminyl-(1->3)-beta-D-galactosyl-(1->4)-beta-D-glucosylceramide [PMID 10072769]; poly(N-acetyllactosamine) [PMID 10072769].